bisphenol F (part 2 of 14)
Homo sapiens, Comparative Toxicogenomics Database, MeSH C000611646

- [bisphenol F co-treated with Fulvestrant] results in increased methylation of ANAPC2 gene (PMID 31601247)
- [bisphenol F co-treated with Fulvestrant] results in increased methylation of ANGPTL8 gene (PMID 31601247)
- [bisphenol F co-treated with Fulvestrant] results in decreased methylation of ANKHD1 gene (PMID 31601247)
- [INS protein co-treated with Dexamethasone co-treated with 1-Methyl-3-isobutylxanthine co-treated with Indomethacin co-treated with bisphenol F] results in decreased expression of ANKMY2 mRNA (PMID 28628672)
- [INS protein co-treated with Dexamethasone co-treated with 1-Methyl-3-isobutylxanthine co-treated with Indomethacin co-treated with bisphenol F] results in decreased expression of ANKRD11 mRNA (PMID 28628672)
- [INS protein co-treated with Dexamethasone co-treated with 1-Methyl-3-isobutylxanthine co-treated with Indomethacin co-treated with bisphenol F] results in decreased expression of ANKRD12 mRNA (PMID 28628672)
- [INS protein co-treated with Dexamethasone co-treated with 1-Methyl-3-isobutylxanthine co-treated with Indomethacin co-treated with bisphenol F] results in increased expression of ANKRD13A mRNA (PMID 28628672)
- [INS protein co-treated with Dexamethasone co-treated with 1-Methyl-3-isobutylxanthine co-treated with Indomethacin co-treated with bisphenol F] results in increased expression of ANKRD24 mRNA (PMID 28628672)
- [INS protein co-treated with Dexamethasone co-treated with 1-Methyl-3-isobutylxanthine co-treated with Indomethacin co-treated with bisphenol F] results in increased expression of ANKRD36B mRNA (PMID 28628672)
- [INS protein co-treated with Dexamethasone co-treated with 1-Methyl-3-isobutylxanthine co-treated with Indomethacin co-treated with bisphenol F] results in decreased expression of ANKRD36C mRNA (PMID 28628672)
- [bisphenol F co-treated with Fulvestrant] results in decreased methylation of ANKRD6 gene (PMID 31601247)
- [bisphenol F co-treated with Fulvestrant] results in increased methylation of ANKS1B gene (PMID 31601247)
- [INS protein co-treated with Dexamethasone co-treated with 1-Methyl-3-isobutylxanthine co-treated with Indomethacin co-treated with bisphenol F] results in decreased expression of ANKZF1 mRNA (PMID 28628672)
- Fulvestrant inhibits the reaction [bisphenol F results in increased expression of ANO1 mRNA] (PMID 34831106)
- [INS protein co-treated with Dexamethasone co-treated with 1-Methyl-3-isobutylxanthine co-treated with Indomethacin co-treated with bisphenol F] results in decreased expression of ANP32A-IT1 mRNA (PMID 28628672)
- [INS protein co-treated with Dexamethasone co-treated with 1-Methyl-3-isobutylxanthine co-treated with Indomethacin co-treated with bisphenol F] results in decreased expression of ANP32BP1 mRNA (PMID 28628672)
- [INS protein co-treated with Dexamethasone co-treated with 1-Methyl-3-isobutylxanthine co-treated with Indomethacin co-treated with bisphenol F] results in increased expression of ANTXR2 mRNA (PMID 28628672)
- [INS protein co-treated with Dexamethasone co-treated with 1-Methyl-3-isobutylxanthine co-treated with Indomethacin co-treated with bisphenol F] results in decreased expression of ANXA10 mRNA (PMID 28628672)
- [INS protein co-treated with Dexamethasone co-treated with 1-Methyl-3-isobutylxanthine co-treated with Indomethacin co-treated with bisphenol F] results in decreased expression of ANXA11 mRNA (PMID 28628672)
- [INS protein co-treated with Dexamethasone co-treated with 1-Methyl-3-isobutylxanthine co-treated with Indomethacin co-treated with bisphenol F] results in decreased expression of ANXA2P3 mRNA (PMID 28628672)
- [INS protein co-treated with Dexamethasone co-treated with 1-Methyl-3-isobutylxanthine co-treated with Indomethacin co-treated with bisphenol F] results in decreased expression of AP1B1 mRNA (PMID 28628672)
- [INS protein co-treated with Dexamethasone co-treated with 1-Methyl-3-isobutylxanthine co-treated with Indomethacin co-treated with bisphenol F] results in increased expression of AP1G1 mRNA (PMID 28628672)
- [INS protein co-treated with Dexamethasone co-treated with 1-Methyl-3-isobutylxanthine co-treated with Indomethacin co-treated with bisphenol F] results in increased expression of AP2A1 mRNA (PMID 28628672)
- [INS protein co-treated with Dexamethasone co-treated with 1-Methyl-3-isobutylxanthine co-treated with Indomethacin co-treated with bisphenol F] results in increased expression of AP3S1 mRNA (PMID 28628672)
- [INS protein co-treated with Dexamethasone co-treated with 1-Methyl-3-isobutylxanthine co-treated with Indomethacin co-treated with bisphenol F] results in increased expression of AP3S2 mRNA (PMID 28628672)
- [bisphenol F co-treated with Fulvestrant] results in increased methylation of AP4M1 gene (PMID 31601247)
- [INS protein co-treated with Dexamethasone co-treated with 1-Methyl-3-isobutylxanthine co-treated with Indomethacin co-treated with bisphenol F] results in decreased expression of AP5B1 mRNA (PMID 28628672)
- [bisphenol F co-treated with Fulvestrant] results in decreased methylation of APBB2 gene (PMID 31601247)
- [INS protein co-treated with Dexamethasone co-treated with 1-Methyl-3-isobutylxanthine co-treated with Indomethacin co-treated with bisphenol F] results in decreased expression of APMAP mRNA (PMID 28628672)
- [INS protein co-treated with Dexamethasone co-treated with 1-Methyl-3-isobutylxanthine co-treated with Indomethacin co-treated with bisphenol F] results in decreased expression of APOO mRNA (PMID 28628672)
- [bisphenol F co-treated with Fulvestrant] results in decreased methylation of APP gene (PMID 31601247)
- [INS protein co-treated with Dexamethasone co-treated with 1-Methyl-3-isobutylxanthine co-treated with Indomethacin co-treated with bisphenol F] results in decreased expression of ARF1 mRNA (PMID 28628672)
- [INS protein co-treated with Dexamethasone co-treated with 1-Methyl-3-isobutylxanthine co-treated with Indomethacin co-treated with bisphenol F] results in increased expression of ARF3 mRNA (PMID 28628672)
- [bisphenol F co-treated with Fulvestrant] results in increased methylation of ARHGAP22 gene (PMID 31601247)
- [bisphenol F co-treated with Fulvestrant] results in decreased methylation of ARHGAP28 gene (PMID 31601247)
- [INS protein co-treated with Dexamethasone co-treated with 1-Methyl-3-isobutylxanthine co-treated with Indomethacin co-treated with bisphenol F] results in decreased expression of ARHGAP29 mRNA (PMID 28628672)
- [INS protein co-treated with Dexamethasone co-treated with 1-Methyl-3-isobutylxanthine co-treated with Indomethacin co-treated with bisphenol F] results in increased expression of ARHGEF1 mRNA (PMID 28628672)
- [bisphenol F co-treated with Fulvestrant] results in increased methylation of ARHGEF12 gene (PMID 31601247)
- [bisphenol F co-treated with Fulvestrant] results in increased methylation of ARHGEF17 gene (PMID 31601247)
- [INS protein co-treated with Dexamethasone co-treated with 1-Methyl-3-isobutylxanthine co-treated with Indomethacin co-treated with bisphenol F] results in decreased expression of ARHGEF28 mRNA (PMID 28628672)
- [bisphenol F co-treated with Fulvestrant] results in increased methylation of ARHGEF38 gene (PMID 31601247)
- [INS protein co-treated with Dexamethasone co-treated with 1-Methyl-3-isobutylxanthine co-treated with Indomethacin co-treated with bisphenol F] results in decreased expression of ARID2 mRNA (PMID 28628672)
- [bisphenol F co-treated with Fulvestrant] results in decreased methylation of ARIH2 gene (PMID 31601247)
- [INS protein co-treated with Dexamethasone co-treated with 1-Methyl-3-isobutylxanthine co-treated with Indomethacin co-treated with bisphenol F] results in increased expression of ARL2BP mRNA (PMID 28628672)
- [INS protein co-treated with Dexamethasone co-treated with 1-Methyl-3-isobutylxanthine co-treated with Indomethacin co-treated with bisphenol F] results in increased expression of ARL6IP4 mRNA (PMID 28628672)
- [INS protein co-treated with Dexamethasone co-treated with 1-Methyl-3-isobutylxanthine co-treated with Indomethacin co-treated with bisphenol F] results in increased expression of ARL8A mRNA (PMID 28628672)
- [bisphenol F co-treated with Fulvestrant] results in decreased methylation of ARMH4 gene (PMID 31601247)
- [INS protein co-treated with Dexamethasone co-treated with 1-Methyl-3-isobutylxanthine co-treated with Indomethacin co-treated with bisphenol F] results in decreased expression of ARPC1B mRNA (PMID 28628672)
- [INS protein co-treated with Dexamethasone co-treated with 1-Methyl-3-isobutylxanthine co-treated with Indomethacin co-treated with bisphenol F] results in decreased expression of ARPC3 mRNA (PMID 28628672)
- [INS protein co-treated with Dexamethasone co-treated with 1-Methyl-3-isobutylxanthine co-treated with Indomethacin co-treated with bisphenol F] results in decreased expression of ARPC5L mRNA (PMID 28628672)
- [INS protein co-treated with Dexamethasone co-treated with 1-Methyl-3-isobutylxanthine co-treated with Indomethacin co-treated with bisphenol F] results in increased expression of ARRDC2 mRNA (PMID 28628672)
- [bisphenol F co-treated with Fulvestrant] results in increased methylation of ARSB gene (PMID 31601247)
- [INS protein co-treated with Dexamethasone co-treated with 1-Methyl-3-isobutylxanthine co-treated with Indomethacin co-treated with bisphenol F] results in increased expression of ARSG mRNA (PMID 28628672)
- [INS protein co-treated with Dexamethasone co-treated with 1-Methyl-3-isobutylxanthine co-treated with Indomethacin co-treated with bisphenol F] results in decreased expression of ASB7 mRNA (PMID 28628672)
- [INS protein co-treated with Dexamethasone co-treated with 1-Methyl-3-isobutylxanthine co-treated with Indomethacin co-treated with bisphenol F] results in decreased expression of ASL mRNA (PMID 28628672)
- [INS protein co-treated with Dexamethasone co-treated with 1-Methyl-3-isobutylxanthine co-treated with Indomethacin co-treated with bisphenol F] results in decreased expression of ASMTL-AS1 mRNA (PMID 28628672)
- [INS protein co-treated with Dexamethasone co-treated with 1-Methyl-3-isobutylxanthine co-treated with Indomethacin co-treated with bisphenol F] results in increased expression of ASPRV1 mRNA (PMID 28628672)
- [INS protein co-treated with Dexamethasone co-treated with 1-Methyl-3-isobutylxanthine co-treated with Indomethacin co-treated with bisphenol F] results in decreased expression of ASRGL1 mRNA (PMID 28628672)
- [INS protein co-treated with Dexamethasone co-treated with 1-Methyl-3-isobutylxanthine co-treated with Indomethacin co-treated with bisphenol F] results in decreased expression of ASXL2 mRNA (PMID 28628672)
- [INS protein co-treated with Dexamethasone co-treated with 1-Methyl-3-isobutylxanthine co-treated with Indomethacin co-treated with bisphenol F] results in increased expression of ATF6 mRNA (PMID 28628672)
- [bisphenol F co-treated with Fulvestrant] results in decreased methylation of ATN1 gene (PMID 31601247)
- [INS protein co-treated with Dexamethasone co-treated with 1-Methyl-3-isobutylxanthine co-treated with Indomethacin co-treated with bisphenol F] results in increased expression of ATP1B2 mRNA (PMID 28628672)
- [INS protein co-treated with Dexamethasone co-treated with 1-Methyl-3-isobutylxanthine co-treated with Indomethacin co-treated with bisphenol F] results in decreased expression of ATP2A2 mRNA (PMID 28628672)
- [INS protein co-treated with Dexamethasone co-treated with 1-Methyl-3-isobutylxanthine co-treated with Indomethacin co-treated with bisphenol F] results in decreased expression of ATP5F1A mRNA (PMID 28628672)
- [INS protein co-treated with Dexamethasone co-treated with 1-Methyl-3-isobutylxanthine co-treated with Indomethacin co-treated with bisphenol F] results in increased expression of ATP5MF mRNA (PMID 28628672)
- [INS protein co-treated with Dexamethasone co-treated with 1-Methyl-3-isobutylxanthine co-treated with Indomethacin co-treated with bisphenol F] results in increased expression of ATP6AP1 mRNA (PMID 28628672)
- [INS protein co-treated with Dexamethasone co-treated with 1-Methyl-3-isobutylxanthine co-treated with Indomethacin co-treated with bisphenol F] results in decreased expression of ATP6AP1L mRNA (PMID 28628672)
- [INS protein co-treated with Dexamethasone co-treated with 1-Methyl-3-isobutylxanthine co-treated with Indomethacin co-treated with bisphenol F] results in decreased expression of ATP6V0A1 mRNA (PMID 28628672)
- [INS protein co-treated with Dexamethasone co-treated with 1-Methyl-3-isobutylxanthine co-treated with Indomethacin co-treated with bisphenol F] results in increased expression of ATP6V0B mRNA (PMID 28628672)
- [INS protein co-treated with Dexamethasone co-treated with 1-Methyl-3-isobutylxanthine co-treated with Indomethacin co-treated with bisphenol F] results in increased expression of ATP6V0D1 mRNA (PMID 28628672)
- [bisphenol F co-treated with Fulvestrant] results in increased methylation of ATP6V1H gene (PMID 31601247)
- [INS protein co-treated with Dexamethasone co-treated with 1-Methyl-3-isobutylxanthine co-treated with Indomethacin co-treated with bisphenol F] results in decreased expression of AZIN2 mRNA (PMID 28628672)
- [INS protein co-treated with Dexamethasone co-treated with 1-Methyl-3-isobutylxanthine co-treated with Indomethacin co-treated with bisphenol F] results in increased expression of B3GALT4 mRNA (PMID 28628672)
- [INS protein co-treated with Dexamethasone co-treated with 1-Methyl-3-isobutylxanthine co-treated with Indomethacin co-treated with bisphenol F] results in increased expression of B3GNT2 mRNA (PMID 28628672)
- [INS protein co-treated with Dexamethasone co-treated with 1-Methyl-3-isobutylxanthine co-treated with Indomethacin co-treated with bisphenol F] results in increased expression of B4GALT5 mRNA (PMID 28628672)
- [INS protein co-treated with Dexamethasone co-treated with 1-Methyl-3-isobutylxanthine co-treated with Indomethacin co-treated with bisphenol F] results in increased expression of B4GALT7 mRNA (PMID 28628672)
- [INS protein co-treated with Dexamethasone co-treated with 1-Methyl-3-isobutylxanthine co-treated with Indomethacin co-treated with bisphenol F] results in increased expression of BACC1 mRNA (PMID 28628672)
- [INS protein co-treated with Dexamethasone co-treated with 1-Methyl-3-isobutylxanthine co-treated with Indomethacin co-treated with bisphenol F] results in increased expression of BAG4 mRNA (PMID 28628672)
- [INS protein co-treated with Dexamethasone co-treated with 1-Methyl-3-isobutylxanthine co-treated with Indomethacin co-treated with bisphenol F] results in decreased expression of BAX mRNA (PMID 28628672)
- [INS protein co-treated with Dexamethasone co-treated with 1-Methyl-3-isobutylxanthine co-treated with Indomethacin co-treated with bisphenol F] results in decreased expression of BAZ2A mRNA (PMID 28628672)
- [bisphenol F co-treated with Fulvestrant] results in decreased methylation of BAZ2B gene (PMID 31601247)
- [INS protein co-treated with Dexamethasone co-treated with 1-Methyl-3-isobutylxanthine co-treated with Indomethacin co-treated with bisphenol F] results in increased expression of BBIP1 mRNA (PMID 28628672)
- [INS protein co-treated with Dexamethasone co-treated with 1-Methyl-3-isobutylxanthine co-treated with Indomethacin co-treated with bisphenol F] results in increased expression of BBLN mRNA (PMID 28628672)
- [INS protein co-treated with Dexamethasone co-treated with 1-Methyl-3-isobutylxanthine co-treated with Indomethacin co-treated with bisphenol F] results in increased expression of BBS1 mRNA (PMID 28628672)
- [INS protein co-treated with Dexamethasone co-treated with 1-Methyl-3-isobutylxanthine co-treated with Indomethacin co-treated with bisphenol F] results in increased expression of BBS7 mRNA (PMID 28628672)
- [INS protein co-treated with Dexamethasone co-treated with 1-Methyl-3-isobutylxanthine co-treated with Indomethacin co-treated with bisphenol F] results in increased expression of BCAP31 mRNA (PMID 28628672)
- [INS protein co-treated with Dexamethasone co-treated with 1-Methyl-3-isobutylxanthine co-treated with Indomethacin co-treated with bisphenol F] results in increased expression of BCAS3 mRNA (PMID 28628672)
- [INS protein co-treated with Dexamethasone co-treated with 1-Methyl-3-isobutylxanthine co-treated with Indomethacin co-treated with bisphenol F] results in decreased expression of BCAS4 mRNA (PMID 28628672)
- [INS protein co-treated with Dexamethasone co-treated with 1-Methyl-3-isobutylxanthine co-treated with Indomethacin co-treated with bisphenol F] results in increased expression of BCL2L13 mRNA (PMID 28628672)
- [INS protein co-treated with Dexamethasone co-treated with 1-Methyl-3-isobutylxanthine co-treated with Indomethacin co-treated with bisphenol F] results in increased expression of BCL7A mRNA (PMID 28628672)
- [INS protein co-treated with Dexamethasone co-treated with 1-Methyl-3-isobutylxanthine co-treated with Indomethacin co-treated with bisphenol F] results in increased expression of BCL7B mRNA (PMID 28628672)
- [bisphenol F co-treated with Fulvestrant] results in increased methylation of BCL9 gene (PMID 31601247)
- [INS protein co-treated with Dexamethasone co-treated with 1-Methyl-3-isobutylxanthine co-treated with Indomethacin co-treated with bisphenol F] results in increased expression of BEST2 mRNA (PMID 28628672)
- [INS protein co-treated with Dexamethasone co-treated with 1-Methyl-3-isobutylxanthine co-treated with Indomethacin co-treated with bisphenol F] results in decreased expression of BEX1 mRNA (PMID 28628672)
- [INS protein co-treated with Dexamethasone co-treated with 1-Methyl-3-isobutylxanthine co-treated with Indomethacin co-treated with bisphenol F] results in increased expression of BICRAL mRNA (PMID 28628672)
- [INS protein co-treated with Dexamethasone co-treated with 1-Methyl-3-isobutylxanthine co-treated with Indomethacin co-treated with bisphenol F] results in increased expression of BIRC2 mRNA (PMID 28628672)
- [INS protein co-treated with Dexamethasone co-treated with 1-Methyl-3-isobutylxanthine co-treated with Indomethacin co-treated with bisphenol F] results in increased expression of BKGD mRNA (PMID 28628672)
- [INS protein co-treated with Dexamethasone co-treated with 1-Methyl-3-isobutylxanthine co-treated with Indomethacin co-treated with bisphenol F] results in decreased expression of BMP2K mRNA (PMID 28628672)
- [INS protein co-treated with Dexamethasone co-treated with 1-Methyl-3-isobutylxanthine co-treated with Indomethacin co-treated with bisphenol F] results in decreased expression of BMP6 mRNA (PMID 28628672)
- [bisphenol F co-treated with Fulvestrant] results in increased methylation of BMPER gene (PMID 31601247)
- [bisphenol F co-treated with Fulvestrant] results in increased methylation of BMPR1B gene (PMID 31601247)
- [bisphenol F co-treated with Fulvestrant] results in decreased methylation of BNC1 gene (PMID 31601247)
- [INS protein co-treated with Dexamethasone co-treated with 1-Methyl-3-isobutylxanthine co-treated with Indomethacin co-treated with bisphenol F] results in increased expression of BNC1 mRNA (PMID 28628672)
- [bisphenol F co-treated with Fulvestrant] results in decreased methylation of BNC2 gene (PMID 31601247)
- [INS protein co-treated with Dexamethasone co-treated with 1-Methyl-3-isobutylxanthine co-treated with Indomethacin co-treated with bisphenol F] results in increased expression of BORCS5 mRNA (PMID 28628672)
- [INS protein co-treated with Dexamethasone co-treated with 1-Methyl-3-isobutylxanthine co-treated with Indomethacin co-treated with bisphenol F] results in increased expression of BPNT2 mRNA (PMID 28628672)
- [bisphenol F co-treated with Fulvestrant] results in decreased methylation of BRAT1 gene (PMID 31601247)
- [INS protein co-treated with Dexamethasone co-treated with 1-Methyl-3-isobutylxanthine co-treated with Indomethacin co-treated with bisphenol F] results in decreased expression of BRD10 mRNA (PMID 28628672)
- [bisphenol F co-treated with Fulvestrant] results in increased methylation of BRD4 gene (PMID 31601247)
- [INS protein co-treated with Dexamethasone co-treated with 1-Methyl-3-isobutylxanthine co-treated with Indomethacin co-treated with bisphenol F] results in decreased expression of BRD9 mRNA (PMID 28628672)
- [INS protein co-treated with Dexamethasone co-treated with 1-Methyl-3-isobutylxanthine co-treated with Indomethacin co-treated with bisphenol F] results in increased expression of BROX mRNA (PMID 28628672)
- [INS protein co-treated with Dexamethasone co-treated with 1-Methyl-3-isobutylxanthine co-treated with Indomethacin co-treated with bisphenol F] results in decreased expression of BST1 mRNA (PMID 28628672)
- [INS protein co-treated with Dexamethasone co-treated with 1-Methyl-3-isobutylxanthine co-treated with Indomethacin co-treated with bisphenol F] results in decreased expression of BTAF1 mRNA (PMID 28628672)
- [INS protein co-treated with Dexamethasone co-treated with 1-Methyl-3-isobutylxanthine co-treated with Indomethacin co-treated with bisphenol F] results in increased expression of BTG2 mRNA (PMID 28628672)
- [bisphenol F co-treated with Fulvestrant] results in decreased methylation of BTNL2 gene (PMID 31601247)
- [bisphenol F co-treated with Fulvestrant] results in increased methylation of C10ORF143 gene (PMID 31601247)
- [INS protein co-treated with Dexamethasone co-treated with 1-Methyl-3-isobutylxanthine co-treated with Indomethacin co-treated with bisphenol F] results in increased expression of C11ORF71 mRNA (PMID 28628672)
- [INS protein co-treated with Dexamethasone co-treated with 1-Methyl-3-isobutylxanthine co-treated with Indomethacin co-treated with bisphenol F] results in decreased expression of C15ORF39 mRNA (PMID 28628672)
- [INS protein co-treated with Dexamethasone co-treated with 1-Methyl-3-isobutylxanthine co-treated with Indomethacin co-treated with bisphenol F] results in increased expression of C1ORF159 mRNA (PMID 28628672)
- [INS protein co-treated with Dexamethasone co-treated with 1-Methyl-3-isobutylxanthine co-treated with Indomethacin co-treated with bisphenol F] results in increased expression of C1ORF54 mRNA (PMID 28628672)
- [INS protein co-treated with Dexamethasone co-treated with 1-Methyl-3-isobutylxanthine co-treated with Indomethacin co-treated with bisphenol F] results in increased expression of C1QTNF1 mRNA (PMID 28628672)
- [INS protein co-treated with Dexamethasone co-treated with 1-Methyl-3-isobutylxanthine co-treated with Indomethacin co-treated with bisphenol F] results in increased expression of C1QTNF5 mRNA (PMID 28628672)
- [INS protein co-treated with Dexamethasone co-treated with 1-Methyl-3-isobutylxanthine co-treated with Indomethacin co-treated with bisphenol F] results in increased expression of C1R mRNA (PMID 28628672)
- [INS protein co-treated with Dexamethasone co-treated with 1-Methyl-3-isobutylxanthine co-treated with Indomethacin co-treated with bisphenol F] results in increased expression of C1S mRNA (PMID 28628672)
- [INS protein co-treated with Dexamethasone co-treated with 1-Methyl-3-isobutylxanthine co-treated with Indomethacin co-treated with bisphenol F] results in decreased expression of C2CD2 mRNA (PMID 28628672)
- [bisphenol F co-treated with Fulvestrant] results in decreased methylation of C2CD4C gene (PMID 31601247)
- [INS protein co-treated with Dexamethasone co-treated with 1-Methyl-3-isobutylxanthine co-treated with Indomethacin co-treated with bisphenol F] results in increased expression of C5ORF15 mRNA (PMID 28628672)
- [INS protein co-treated with Dexamethasone co-treated with 1-Methyl-3-isobutylxanthine co-treated with Indomethacin co-treated with bisphenol F] results in decreased expression of C6 mRNA (PMID 28628672)
- [bisphenol F co-treated with Fulvestrant] results in increased methylation of C6ORF132 gene (PMID 31601247)
- [INS protein co-treated with Dexamethasone co-treated with 1-Methyl-3-isobutylxanthine co-treated with Indomethacin co-treated with bisphenol F] results in increased expression of C6ORF47 mRNA (PMID 28628672)
- [bisphenol F co-treated with Fulvestrant] results in increased methylation of C9ORF50 gene (PMID 31601247)
- [INS protein co-treated with Dexamethasone co-treated with 1-Methyl-3-isobutylxanthine co-treated with Indomethacin co-treated with bisphenol F] results in decreased expression of CA2 mRNA (PMID 28628672)
- [bisphenol F co-treated with Fulvestrant] results in increased methylation of CA7 gene (PMID 31601247)
- [bisphenol F co-treated with Fulvestrant] results in increased methylation of CABP1 gene (PMID 31601247)
- [INS protein co-treated with Dexamethasone co-treated with 1-Methyl-3-isobutylxanthine co-treated with Indomethacin co-treated with bisphenol F] results in decreased expression of CABP4 mRNA (PMID 28628672)
- [INS protein co-treated with Dexamethasone co-treated with 1-Methyl-3-isobutylxanthine co-treated with Indomethacin co-treated with bisphenol F] results in decreased expression of CACNB3 mRNA (PMID 28628672)
- [INS protein co-treated with Dexamethasone co-treated with 1-Methyl-3-isobutylxanthine co-treated with Indomethacin co-treated with bisphenol F] results in decreased expression of CAD mRNA (PMID 28628672)
- [INS protein co-treated with Dexamethasone co-treated with 1-Methyl-3-isobutylxanthine co-treated with Indomethacin co-treated with bisphenol F] results in decreased expression of CALB2 mRNA (PMID 28628672)
- [INS protein co-treated with Dexamethasone co-treated with 1-Methyl-3-isobutylxanthine co-treated with Indomethacin co-treated with bisphenol F] results in decreased expression of CALML4 mRNA (PMID 28628672)
- [INS protein co-treated with Dexamethasone co-treated with 1-Methyl-3-isobutylxanthine co-treated with Indomethacin co-treated with bisphenol F] results in increased expression of CAMSAP1 mRNA (PMID 28628672)
- [INS protein co-treated with Dexamethasone co-treated with 1-Methyl-3-isobutylxanthine co-treated with Indomethacin co-treated with bisphenol F] results in increased expression of CAMSAP2 mRNA (PMID 28628672)
- [INS protein co-treated with Dexamethasone co-treated with 1-Methyl-3-isobutylxanthine co-treated with Indomethacin co-treated with bisphenol F] results in decreased expression of CAP1P1 mRNA (PMID 28628672)
- [INS protein co-treated with Dexamethasone co-treated with 1-Methyl-3-isobutylxanthine co-treated with Indomethacin co-treated with bisphenol F] affects the expression of CAPN1 mRNA (PMID 28628672)
- [INS protein co-treated with Dexamethasone co-treated with 1-Methyl-3-isobutylxanthine co-treated with Indomethacin co-treated with bisphenol F] results in increased expression of CAPNS1 mRNA (PMID 28628672)
- [INS protein co-treated with Dexamethasone co-treated with 1-Methyl-3-isobutylxanthine co-treated with Indomethacin co-treated with bisphenol F] results in increased expression of CAPNS2 mRNA (PMID 28628672)
- [INS protein co-treated with Dexamethasone co-treated with 1-Methyl-3-isobutylxanthine co-treated with Indomethacin co-treated with bisphenol F] results in decreased expression of CAPRIN2 mRNA (PMID 28628672)
- [bisphenol F co-treated with Fulvestrant] results in increased methylation of CARINH gene (PMID 31601247)
- [bisphenol F co-treated with Fulvestrant] results in increased methylation of CARMIL1 gene (PMID 31601247)
- [INS protein co-treated with Dexamethasone co-treated with 1-Methyl-3-isobutylxanthine co-treated with Indomethacin co-treated with bisphenol F] results in decreased expression of CARS1 mRNA (PMID 28628672)
- [bisphenol F co-treated with Fulvestrant] results in decreased methylation of CASC3 gene (PMID 31601247)
- [INS protein co-treated with Dexamethasone co-treated with 1-Methyl-3-isobutylxanthine co-treated with Indomethacin co-treated with bisphenol F] results in increased expression of CASP7 mRNA (PMID 28628672)
- [bisphenol F co-treated with Fulvestrant] results in decreased methylation of CATSPER4 gene (PMID 31601247)
- [INS protein co-treated with Dexamethasone co-treated with 1-Methyl-3-isobutylxanthine co-treated with Indomethacin co-treated with bisphenol F] results in decreased expression of CAV2 mRNA (PMID 28628672)
- [INS protein co-treated with Dexamethasone co-treated with 1-Methyl-3-isobutylxanthine co-treated with Indomethacin co-treated with bisphenol F] results in decreased expression of CBX1 mRNA (PMID 28628672)
- [INS protein co-treated with Dexamethasone co-treated with 1-Methyl-3-isobutylxanthine co-treated with Indomethacin co-treated with bisphenol F] results in increased expression of CBX8 mRNA (PMID 28628672)
- [INS protein co-treated with Dexamethasone co-treated with 1-Methyl-3-isobutylxanthine co-treated with Indomethacin co-treated with bisphenol F] results in increased expression of CC2D1A mRNA (PMID 28628672)
- [INS protein co-treated with Dexamethasone co-treated with 1-Methyl-3-isobutylxanthine co-treated with Indomethacin co-treated with bisphenol F] results in increased expression of CCDC120 mRNA (PMID 28628672)
- [INS protein co-treated with Dexamethasone co-treated with 1-Methyl-3-isobutylxanthine co-treated with Indomethacin co-treated with bisphenol F] results in increased expression of CCDC127 mRNA (PMID 28628672)
